ALK2 signaling events

Organism: Homo sapiens
Source: NCI-Nature Pathway Interaction Database alk2pathway

Steps (the source gives no order; links and order are inferred where one step's product is used by another):

Reaction 1: Complex assembly
Inputs: MISR2 (dimer) [integral to membrane] + MIS (dimer) [extracellular region] + FKBP12/ALK2 (dimer) {inactive} [integral to membrane]
Outputs: MIS/MISR2/ALK2 (dimer) {active} [integral to membrane] + FKBP12 (FKBP1A)
Where:
  MISR2 (dimer) = complex of 2 MISR2 (AMHR2)
  MIS (dimer) = complex of 2 MIS (AMH)
  FKBP12/ALK2 (dimer) {inactive} = complex of 2 ALK2 (ACVR1), FKBP12 (FKBP1A)
  MIS/MISR2/ALK2 (dimer) {active} = complex of 2 MIS (AMH), 2 MISR2 (AMHR2), 2 ALK2 (ACVR1) {O-phospho-L-serine}
References, PMID: 8756725, 11376112, 11376113
Next: step 2

Reaction 2
Inputs: SMAD1-5-8
Outputs: SMAD1-5-8-active {active}
Takes place in: cytoplasm
Catalysed by: MIS/MISR2/ALK2 (dimer) {active} [integral to membrane]
Where:
  SMAD1-5-8 = any of SMAD1, SMAD8A (SMAD9), SMAD5
  SMAD1-5-8-active {active} = any of SMAD1 {O-phospho-L-serine at 463, O-phospho-L-serine at 465}, SMAD8A (SMAD9) {O-phospho-L-serine at 465, O-phospho-L-serine at 467}, SMAD5 {O-phospho-L-serine at 463, O-phospho-L-serine at 465}
References, PMID: 11376112, 11376113
Next: step 5

Reaction 3: Complex assembly
Inputs: BMPR2 (homodimer) [integral to membrane] + BMP7 (homodimer) [extracellular region] + FKBP12/ALK2 (dimer) {inactive} [integral to membrane]
Outputs: BMP7/BMPR2/ALK2 (dimer) {active} [integral to membrane] + FKBP12 (FKBP1A)
Where:
  BMPR2 (homodimer) = complex of 2 BMPR2
  BMP7 (homodimer) = complex of 2 BMP7
  BMP7/BMPR2/ALK2 (dimer) {active} = complex of 2 ALK2 (ACVR1) {O-phospho-L-serine}, 2 BMP7, 2 BMPR2
References, PMID: 8756725, 8006002, 9748228
Next: step 4

Reaction 4
Inputs: SMAD1-5-8
Outputs: SMAD1-5-8-active {active}
Takes place in: cytoplasm
Catalysed by: BMP7/BMPR2/ALK2 (dimer) {active} [integral to membrane]
References, PMID: 9920917, 9748228
Next: step 5

Reaction 5: Complex assembly
Inputs: 2 SMAD1-5-8-active {active} + SMAD4
Outputs: SMAD4/SMAD1-5-8 (dimer) {active}
Takes place in: cytoplasm
Where:
  SMAD4/SMAD1-5-8 (dimer) {active} = complex of 2 SMAD1-5-8-active {active}, SMAD4
References, PMID: 11376112, 11376113, 9748228
Next: step 6

Reaction 6: Transport
Inputs: SMAD4/SMAD1-5-8 (dimer) {active} [cytoplasm]
Outputs: SMAD4/SMAD1-5-8 (dimer) {active} [nucleus]
References, PMID: 9920917, 11376112, 11376113
Next: step 7

Reaction 7: Gene expression
Product: TLX2
Activated by: SMAD4/SMAD1-5-8 (dimer) {active} [nucleus]
References, PMID: 11376112, 11376113, 9748228

Genes (11): ACVR1, AMH, AMHR2, BMP7, BMPR2, FKBP1A, SMAD1, SMAD4, SMAD5, SMAD9, TLX2